Molecular cascades establish lipogenic transcriptional programs
Reprogramming lipid metabolism in pediatric cancers. Vinzent L. Lindemann, et al. Oncogenesis. 2026 Dec;15(1). PMC13276031, F2

Oncogenic programs are induced by genetic alterations (highlighted in blue), that are characteristic of specific pediatric cancer types and give rise to fusion proteins or dysregulate master transcription factors and signaling pathways. The resulting transcriptional programs (highlighted in red) coordinately upregulate enzymes of various lipid pathways (highlighted in yellow). This cascade provides essential lipids for cancer cell growth and survival. BMAL1, basic helix-loop-helix ARNT like protein 1; C/EBPα, CCAAT-enhancer-binding protein α; CLOCK, circadian locomoter output cycles protein kaput; EGR2, early growth response 2; FLT3, Fms-like tyrosine kinase 3; Gln, glutamine; JMD, juxta-membrane domain; KLF15, Kruppel-like factor 15; MLX, Max-like protein X; MLXIP, MLX-interacting protein; MUFA, monounsaturated fatty acid; NKX2-2, homeobox protein Nkx2.2; RB, retinoblastoma protein; SHH, Sonic hedgehog; SREBP1, sterol regulatory element-binding protein 1; TAL1, T-cell acute lymphocytic leukemia protein 1; TCF4, transcription factor 4; TKD, tyrosine kinase domain. Created in BioRender. Lindemann, V. (2026) https://BioRender.com/igr5wmz

Text mining of the figure suggests these Homo sapiens genes: MYCN, FLT3, MLXIP, MLX, BMAL1, CLOCK, SHH, E2F1, KLF15, TCF4, NKX2-2, TAL1, EGR2
